MNXR157779: Metabolism (Formation/Degradation) of GlnAsnGln

Reaction: L-asparagine + 2 L-glutamine = Glutaminyl-Asparaginyl-Glutamine + 2 H2O
Mass and charge balanced.
Compounds:
- L-asparagine (MNXM1107821; chebi:58048), C4H8N2O3, charge 0, SMILES NC(=O)C[C@H]([NH3+])C(=O)[O-]
- L-glutamine (MNXM37; chebi:58359), C5H10N2O3, charge 0, SMILES NC(=O)CC[C@H]([NH3+])C(=O)[O-]
- Glutaminyl-Asparaginyl-Glutamine (MNXM744705; biggM:glnasngln), C14H24N6O7, charge 0, SMILES NC(=O)CC[C@@H](N)C(=O)N[C@@H](CC(N)=O)C(=O)N[C@H](CCC(N)=O)C(=O)O
- H2O (WATER; mnx:WATER), H2O, charge 0, SMILES [H]O[H]

The same reaction in each source database:
- BiGG GLNASNGLNr (Metabolism (Formation/Degradation) of GlnAsnGln): L-Asparagine + 2 L-Glutamine = 2 H2O H2O + Glutaminyl-Asparaginyl-Glutamine
- VMH GLNASNGLNr: 2 Water + Glutaminyl-Asparaginyl-Glutamine => L-asparagine + 2 L-glutamine
